Compound: 1-Methoxy-2-hydroxyanthracene
KEGG compound C16208

Properties:
  Formula: C15H12O2
  Exact mass: 224.0837
  Mol weight: 224.25

Reactions:
  1,2-Anthracenediol <=> 1-Methoxy-2-hydroxyanthracene (R07694)

Pathways:
  Polycyclic aromatic hydrocarbon degradation (map00624)

Cross-references:
  PubChem: 47205516
  ChEBI: 80379
  NIKKAJI: J2.798.849K
